Or1e22 (MGI:MGI:3030215)
GO-CAM causal activity model. Organism: Mus musculus.

Annotated activities:
- Or1e22 acts causally upstream of or within sensory perception of smell [sequence alignment: PMID 14611657]
- Or1e22 acts causally upstream of or within G protein-coupled receptor signaling pathway [sequence alignment: PMID 14611657]
- Or1e22 has olfactory receptor activity [sequence alignment: PMID 14611657]
Other statements:
- Or1e22 (located in membrane) [sequence alignment: PMID 14611657]